An autoregulatory loop controls Proline biosynthesis
Proline Metabolism in Tumor Growth and Metastatic Progression. Cristina D'Aniello, et al. Front Oncol. 2020;10:776. PMC7243120, F1

An autoregulatory loop controls Proline biosynthesis. Proline biosynthetic enzymes, ALDH18A1 and PYCR1 are under the control of the amino acid starvation pathway (AAR-ATF4). Under Proline limiting conditions, uncharged tRNAs accumulate and activate/phosphorylate Gcn2-eIF2α inducing the expression of the transcription factor ATF4, which in turn activates the expression of PYCR1, ALDH18A1, and the amino acid transporter Slc38a2/SNAT2 genes. When Proline levels increases, tRNAs are charged and AAR-ATF4 pathway is relieved.

Automatic matches of the figure's words to Homo sapiens gene names (unchecked): ATF4, SLC38A2, MT-TA, PYCR1, ALDH18A1, EIF2A
Automatic matches of the figure's words to Mus musculus gene names (unchecked): Atf4, Slc38a2, mt-Ta, Pycr1, Aldh18a1, Eif2a
